# Mcc
Organism: Mus musculus

Ligands in cell-cell communication lists:
Aimp1 (Aminoacyl tRNA synthase complex-interacting multifunctional protein 1): listed by NicheNet v1; predicted
Ptprf (Receptor-type tyrosine-protein phosphatase F): listed by NicheNet v1; predicted
Tgfb1 (Transforming growth factor beta-1 proprotein): listed by NicheNet v1; predicted